Reaction: ATP + CMP <-> ADP + CDP (SABIO-RK)

Arabidopsis thaliana: guanylate kinase (EC 2.7.4.8), GK-1 (P93757). Source: Cloning of the guanylate kinase homologues AGK-1 and AGK-2 from Arabidopsis thaliana and characterization of AGK-1 (PMID 10632732).
  ATP + CMP => CDP + ADP; specific enz. activity 6.667e-08 mol s^-1 g^-1, concentration(CMP) 0.002 M, concentration(ATP) 0.002 M
Dictyostelium discoideum: UMP/CMP kinase (EC 2.7.4.14).
  CMP + ATP => CDP + ADP; recombinant; pH 7.4, 37 °C; concentration(ATP) 0.001 M, concentration(unknown compound) 1.7e-07 M, concentration(CMP) 0 to 0.002 M, kcat/Km(CMP) 2e+06 ± 4e+05 M^-1 s^-1, Vmax 0.01667 ± 0.0005 mol s^-1 g^-1, Km(CMP) 0.0002 ± 0.0001 M, kcat 410 ± 20 s^-1
Dictyostelium discoideum: UMP/CMP kinase (EC 2.7.4.14), pyrK (P20425). Source: cDNA-derived sequence of UMP-CMP kinase from Dictyostelium discoideum and expression of the enzyme in Escherichia coli (PMID 2156849).
  ATP + CMP => ADP + CDP; rate law Michaelis-Menten; recombinant; pH 7.4, 30 °C; concentration(CMP) 0.0007 M, Km(ATP) 2.6e-05 M
  CMP + ATP => ADP + CDP; rate law Michaelis-Menten; recombinant; pH 7.4, 30 °C; Km(CMP) 0.0001 M, concentration(ATP) 0.001 M
Escherichia coli: UMP/CMP kinase (EC 2.7.4.14). Source: CMP kinase from Escherichia coli is structurally related to other nucleoside monophosphate kinases (PMID 8576266).
  CMP + ATP => CDP + ADP; recombinant; pH 7.4, 30 °C; Vmax 0.00315 mol s^-1 g^-1, concentration(ATP) 2.5e-05 to 0.002 M, Km(ATP) 3.8e-05 M, concentration(CMP) 0.0001 M
  CMP + ATP => ADP + CDP; recombinant; pH 7.4, 30 °C; Vmax 0.004167 mol s^-1 g^-1, Ki(CMP) 0.0012 M, concentration(CMP) 2.5e-05 to 0.002 M, Km(CMP) 3.5e-05 M, concentration(ATP) 0.001 M
Escherichia coli: (d)CMP kinase (EC 2.7.4.25), cmk (P0A6I0). Source: Structural and functional consequences of single amino acid substitutions in the pyrimidine base binding pocket of Escherichia coli CMP kinase (PMID 17542990).
  CMP + ATP => CDP + ADP; rate law Michaelis-Menten; recombinant; pH 7.4, 30 °C; concentration(ATP) 0.001 M, kcat 103 s^-1, kcat/Km(CMP) 2.94e+06 M^-1 s^-1, Km(CMP) 3.5e-05 M
  CMP + ATP => CDP + ADP; Km(CMP) 0.0025 M, kcat/Km(CMP) 2.52e+04 M^-1 s^-1, concentration(ATP) 0.001 M, kcat 63 s^-1
  ATP + CMP => CDP + ADP; Km(CMP) 3.8e-05 M, concentration(ATP) 0.001 M, kcat/Km(CMP) 5.89e+05 M^-1 s^-1, kcat 22.4 s^-1
  CMP + ATP => ADP + CDP; kcat 4.1 s^-1, Km(CMP) 0.0029 M, kcat/Km(CMP) 1410 M^-1 s^-1, concentration(ATP) 0.001 M
  ATP + CMP => ADP + CDP; concentration(ATP) 0.001 M, kcat/Km(CMP) 540 M^-1 s^-1, kcat 1.4 s^-1, Km(CMP) 0.0026 M
  ATP + CMP => CDP + ADP; Km(CMP) 0.0013 M, kcat/Km(CMP) 53 M^-1 s^-1, concentration(ATP) 0.001 M, kcat 0.069 s^-1
  CMP + ATP => CDP + ADP; kcat/Km(CMP) 11.4 M^-1 s^-1, concentration(ATP) 0.001 M, Km(CMP) 0.0202 M, kcat 0.23 s^-1
  CMP + ATP => ADP + CDP; kcat 0.12 s^-1, kcat/Km(CMP) 120 M^-1 s^-1, Km(CMP) 0.001 M, concentration(ATP) 0.001 M
Homo sapiens: UMP/CMP kinase (EC 2.7.4.14).
  ATP + CMP => ADP + CDP; rate law Substrate inhibition; recombinant; pH 7.4, 37 °C; concentration(unknown compound) 1.7e-07 M, Km(CMP) 2e-05 ± 5e-06 M, Vmax 0.005833 ± 0.0005 mol s^-1 g^-1, Ki(CMP) 0.0005 ± 0.0001 M, concentration(ATP) 0.001 M, kcat/Km(CMP) 6.5e+07 ± 5e+06 M^-1 s^-1, concentration(CMP) 0 to 0.002 M, kcat 130 ± 10 s^-1
  ATP + CMP => CDP + ADP; rate law Substrate inhibition; recombinant; pH 7.4, 37 °C; kcat/Km(CMP) 1e+06 ± 2e+05 M^-1 s^-1, Ki(CMP) 0.00012 ± 2e-05 M, Km(CMP) 7e-05 ± 1e-05 M, concentration(CMP) 0 to 0.002 M, Vmax 0.001433 ± 0.0001667 mol s^-1 g^-1, kcat 72 ± 6 s^-1, concentration(ATP) 0.001 M, concentration(unknown compound) 1.7e-07 M
  ATP + CMP => ADP + CDP; pH 7.5, 37 °C; Vmax/Km(CMP) 1008 l g^-1 s^-1, Km(CMP) 8e-06 ± 1.6e-06 M, Vmax 0.008067 ± 0.001133 mol s^-1 g^-1, concentration(ATP) 0.002 M
  ATP + CMP => ADP + CDP; rate law Michaelis-Menten; recombinant; pH 8, 37 °C; concentration(CMP) 0.001 M, concentration(ATP) 0.01 M, Vmax/Km(CMP) 0.008833 l g^-1 s^-1, Km(CMP) 0.00309 ± 0.00078 M, Vmax 2.733e-05 ± 5.833e-06 mol s^-1 g^-1, concentration(unknown compound) 0.01 to 0.1 mg/ml
Homo sapiens: UMP/CMP kinase (EC 2.7.4.14), CMPK1 (P30085). Source: Phosphorylation of deoxycytidine analog monophosphates by UMP-CMP kinase: molecular characterization of the human enzyme (PMID 10462544).
  ATP + CMP => CDP + ADP; rate law Michaelis-Menten; recombinant; pH 7, 37 °C; Vmax 3.5e-05 mol s^-1 g^-1, Vmax/Km(CMP) 0.07167 l g^-1 s^-1, Km(CMP) 0.0005 M, concentration(ATP) 0.001 M, concentration(CMP) 8e-06 to 0.01 M
  CMP + ATP => ADP + CDP; activated by 1,4-Dithiothreitol; rate law Michaelis-Menten; recombinant; pH 7, 37 °C; concentration(ATP) 0.001 M, Vmax/Km(CMP) 0.14 l g^-1 s^-1, concentration(1,4-Dithiothreitol) 0.01 M, concentration(CMP) 8e-06 to 0.01 M, Km(CMP) 0.0005 M, Vmax 7e-05 mol s^-1 g^-1
Homo sapiens: UMP/CMP kinase (EC 2.7.4.14), CMPK1 (P30085). Source: Characterization of human UMP/CMP kinase and its phosphorylation of D- and L-form deoxycytidine analogue monophosphates (PMID 11912132).
  ATP + CMP => CDP + ADP; rate law Michaelis-Menten; recombinant; pH 7.5, 37 °C; concentration(ATP) 0.008 M, Km(CMP) 1.5e-05 ± 3e-06 M, Vmax 0.003867 ± 0.0002917 mol s^-1 g^-1, concentration(CMP) 0 to 0.001 M
  ATP + CMP => CDP + ADP; rate law Michaelis-Menten; recombinant; pH 7.5, 37 °C; Km(CMP) 1.5e-05 ± 3e-06 M, concentration(CMP) 0 to 0.001 M, Vmax 0.004573 ± 0.0004375 mol s^-1 g^-1, concentration(ATP) 0.008 M
  ATP + CMP => CDP + ADP; rate law Michaelis-Menten; recombinant; pH 7.5, 37 °C; concentration(ATP) 0 to 0.008 M, Vmax 0.003867 ± 0.0002917 mol s^-1 g^-1, Km(ATP) 0.000211 ± 2.5e-05 M, concentration(CMP) 0.001 M
Homo sapiens: UMP/CMP kinase (EC 2.7.4.14), CMPK1 (P30085). Source: Phosphorylation of Cytidine, Deoxycytidine, and Their Analog Monophosphates by Human UMP/CMP Kinase Is Differentially Regulated by ATP and Magnesium (PMID 15550676).
  ATP + CMP => CDP + ADP; tissue oropharyngeal carcinoma (KB cell); cofactor Mg2+; rate law Michaelis-Menten; recombinant; pH 7.5, 37 °C; Km(CMP) 5e-06 ± 2e-06 M, concentration(Mg2+) 0.002 M, concentration(CMP) 0 to 3e-05 M, Vmax 0.00855 ± 0.001467 mol s^-1 g^-1, concentration(ATP) 0.0001 M
  ATP + CMP => ADP + CDP; tissue oropharyngeal carcinoma (KB cell); cofactor Mg2+; rate law Michaelis-Menten; recombinant; pH 7.5, 37 °C; concentration(CMP) 0 to 3e-05 M, concentration(ATP) 0.002 M, Km(CMP) 1.5e-05 ± 6e-06 M, concentration(Mg2+) 0.002 M, Vmax 0.00905 ± 0.0007 mol s^-1 g^-1
  ATP + CMP => CDP + ADP; tissue oropharyngeal carcinoma (KB cell); cofactor Mg2+; rate law Michaelis-Menten; recombinant; pH 7.5, 37 °C; concentration(CMP) 0 to 3e-05 M, concentration(Mg2+) 0.008 M, concentration(ATP) 0.008 M, Km(CMP) 2.9e-05 ± 1.1e-05 M, Vmax 0.01033 ± 0.003333 mol s^-1 g^-1
  ATP + CMP => CDP + ADP; tissue oropharyngeal carcinoma (KB cell); inhibited by dCMP; cofactor Mg2+; rate law Competitive inhibition; recombinant; pH 7.5, 37 °C; concentration(dCMP) 0 to 0.001 M, Ki(dCMP) 0.00044 ± 7e-05 M, concentration(ATP) 0.0001 M, concentration(CMP) 0 to 8e-05 M, concentration(Mg2+) 0.002 M
  CMP + ATP => ADP + CDP; tissue oropharyngeal carcinoma (KB cell); inhibited by dCMP; cofactor Mg2+; rate law Competitive inhibition; recombinant; pH 7.5, 37 °C; concentration(dCMP) 0 to 0.001 M, concentration(ATP) 0.002 M, concentration(Mg2+) 0.002 M, Ki(dCMP) 0.000801 ± 0.000128 M, concentration(CMP) 0 to 8e-05 M
Homo sapiens: adenylate kinase (EC 2.7.4.3), AK7 (Q96M32). Source: The characterization of human adenylate kinases 7 and 8 demonstrates differences in kinetic parameters and structural organization among the family of adenylate kinase isoenzymes (PMID 21080915).
  CMP + ATP => ADP + CDP; recombinant; pH 7.6, 37 °C; concentration(unknown compound) 0.001 mg/ml, Vmax/Km(CMP) 2.083 l g^-1 s^-1, concentration(ATP) 0.005 M, Vmax 2.5e-06 ± 1e-06 mol s^-1 g^-1, Km(CMP) 1.2e-06 ± 8e-07 M, concentration(CMP) 1e-06 to 0.01 M
Homo sapiens: adenylate kinase (EC 2.7.4.3), AK8 (Q96MA6). Source: The characterization of human adenylate kinases 7 and 8 demonstrates differences in kinetic parameters and structural organization among the family of adenylate kinase isoenzymes (PMID 21080915).
  ATP + CMP => ADP + CDP; recombinant; pH 7.6, 37 °C; Km(CMP) 1.4e-06 ± 9e-07 M, concentration(CMP) 1e-06 to 0.01 M, Vmax 3.167e-06 ± 1.333e-06 mol s^-1 g^-1, concentration(unknown compound) 0.0008 mg/ml, Vmax/Km(CMP) 2.267 l g^-1 s^-1, concentration(ATP) 0.005 M
Homo sapiens: nucleoside-phosphate kinase (EC 2.7.4.4).
  ATP + CMP => ADP + CDP; recombinant; pH 7.6, 37 °C; concentration(unknown compound) 0.05 mg/ml, concentration(CMP) 0 to 0.001 M, Km(CMP) 0.00094 ± 0.00022 M, concentration(ATP) 0.005 M
Mycobacterium tuberculosis: (d)CMP kinase (EC 2.7.4.25), cmk (P9WPA9). Source: The Rv1712 Locus from Mycobacterium tuberculosis H37Rv codes for a functional CMP kinase that preferentially phosphorylates dCMP (PMID 19181797).
  ATP + CMP => ADP + CDP; rate law Sequential; recombinant; pH 7.4; Km(CMP) 0.00012 ± 9e-06 M, concentration(ATP) 3.12e-05 to 0.001 M, kcat/Km(CMP) 1.1e+06 M^-1 s^-1, concentration(CMP) 2.34e-05 to 0.0015 M, kcat 52 ± 2 s^-1, Vmax 0.002183 ± 6.667e-05 katal g^-1